HIV Vpr/Nef/Tat to TNF-NFKB signaling pathway
KEGG network element N00443, Homo sapiens
Type: Pathogen

Definition:
(Vpr,Nef,Tat) -> NFKB

Steps:
1) (Vpr,Nef,Tat) (vpr, nef, tat) activates NFKB (NFKB1+RELA).

Perturbants:
- K22202 (Vpr)  vpr; HIV-1 virus protein R
- K22891 (Nef)  nef; HIV-1 protein Nef
- K19258 (Tat)  tat; HIV-1 protein Tat

Genes:
- NFKB1; nuclear factor kappa B subunit 1 (GeneID 4790)
- RELA; RELA proto-oncogene, NF-kB subunit (GeneID 5970)

Network maps:
- TNF signaling (nt06516)
- Human immunodeficiency virus 1 (HIV-1) (nt06161)

Pathways:
- Human immunodeficiency virus 1 infection (hsa05170)

Diseases:
- HIV infection (H01563)

References:
- Pasquereau S et al. Targeting TNF and TNF Receptor Pathway in HIV-1 Infection: from Immune Activation to Viral Reservoirs. Viruses 9:64 (2017) doi:10.3390/v9040064
- Kumar A et al. TNF and TNF receptor superfamily members in HIV infection: new cellular targets for therapy? Mediators Inflamm 2013:484378 (2013) doi:10.1155/2013/484378
- Herbein G and Khan KA. Is HIV infection a TNF receptor signalling-driven disease? Trends Immunol 29:61-7 (2008) doi:10.1016/j.it.2007.10.008
